Pathway figure: The PD-1 Pathway in Tolerance and Autoimmunity
Paper: The PD-1 Pathway in Tolerance and Autoimmunity. Loise M. Francisco, et al. Immunol Rev. ;236:219-242. PMC2919275, F5

Caption: (i) PD-L1-expressing DCs may induce the conversion of naive T cells to Foxp3+ iTregs. Upon interaction with a PD-L-bearing DC, Tregs may condition the DC towards tolerogenicity. (ii) PD-L1-expressing Tregs may sustain Foxp3 Treg expression and effector function in other Tregs. (iii) Tregs can also directly suppress autoreactive T effectors (limit IL-2 production, prevent cell cycle progression, negatively influence stable DC: Teff interactions, etc.) or (iv) promote the contra-conversion of T effectors to iTregs.
